Pathway figure: Microbial Pathways for Propionate Biosynthesis from Carbohydrates: Acrylate (Blue), Succinate (Green), and 1,2-Propanediol (Red) Routes with Key Bacterial Contributors
Paper: Oral and Gut Health, (Neuro) Inflammation, and Central Sensitization in Chronic Pain: A Narrative Review of Mechanisms, Treatment Opportunities, and Research Agenda. Ishtiaq Ahmed, et al. Int J Mol Sci. 2026 Jan;27(1). PMC12785749, F3

Caption: Microbial Pathways for Propionate Biosynthesis from Carbohydrates: Acrylate (Blue), Succinate (Green), and 1,2-Propanediol (Red) Routes with Key Bacterial Contributors. Bacterial species shown are based on published literature describing propionate-producing gut bacteria and are thus not exhaustive [56,57,61,62,63]. Carriage of the different pathways in gut microbes is indicated by color. Abbreviations: CoA, coenzyme A; DHAP, dihydroxyacetone phosphate. Dotted lines indicate that several intermediate steps are involved. Created with BioRender.com
